# [3H]MDL105519
Type: synthetic organic

Targets:
1. GluN1 [Grin1] (antagonist, non-selective; pKd 8.5; rat; PMID 9721050)
2. GluN2A [GRIN2A] (antagonist, non-selective; human)
3. GluN2B [GRIN2B] (antagonist, non-selective; human)
4. GluN2C [GRIN2C] (antagonist, non-selective; human)
5. GluN2D [GRIN2D] (antagonist, non-selective; human)